Caption: . Molecular mechanisms of arsenic-induced lung cancer. 1. The arsenic biotransformation consumes GSH, which indirectly increases the levels of ROS and RNS in the cells; 2. During the transformation from MMA to DMA, the reaction of the arsenic species with the functional proteins also could directly cause the up-regulation of ROS and RNS; 3. The depletion of the methyl group donor SAM causes the endogenous gene and protein's epigenetic changes, such as global hypo-methylation, CpG islands hyper-methylation, and histone modification. 4. Numbers of microRNA have been reported to deregulate in arsenic-transformed cells as well. 5. Arsenic inhibits autophagy degradation, which caused the extra accumulation of dysfunctional proteins and complexes in the cells; 6. Arsenic exposure disrupts the chromosome structure and affects its stability, causes the DNA double-strands breakage directly or impairs DNA repair; 7. Long-term arsenic exposure dysregulates a series of signaling pathways, such as the EGFR pathway, NRF2 and Hedgehog Pathway, which lead to changes in the cell's survival, proliferation and differentiation.
Paper: A review of arsenic exposure and lung cancer. Shuhui Wei, et al. Toxicol Res (Camb). 2019 May 1;8(3):319-327. PMC6505385, F2
Pathway figure: A review of arsenic exposure and lung cancer
